MNXR130705: asparaginase

Reaction: L-Valyl-L-aspartate (MNXM1371135) + NH4(+) (MNXM729302) = Val-Asn (MNXM145229) + H(+) (MNXM1) + H2O (WATER)
Mass and charge balanced.
EC numbers: 3.5.1.1 (asparaginase)

The same reaction in each source database:
- SABIO-RK 11677: H2O + L-Valyl-L-asparagine = NH3 + L-Valyl-L-aspartate
